Reaction: Zn2+ + Protoporphyrin <-> 2 H+ + Zinc protoporphyrin-9 (SABIO-RK)

Homo sapiens: ferrochelatase (EC 4.99.1.1), FECH (P22830). Source: Kinetic studies of human liver ferrochelatase. Role of endogenous metals (PMID 6425295).
  Protoporphyrin + Zn2+ => Zinc protoporphyrin-9 + H+; tissue liver; rate law Michaelis-Menten; pH 7.6, 37 °C; concentration(Protoporphyrin) 1e-07 to 4e-06 M, Vmax 1.194e-09 mol s^-1 g^-1, Km(Protoporphyrin) 5e-07 M
  Protoporphyrin + Zn2+ => Zinc protoporphyrin-9 + H+; tissue liver; inhibited by Fe2+; rate law Competitive inhibition; pH 7.6, 37 °C; Km(Zn2+) 8.2e-08 M, concentration(Zn2+) 0 to 1e-06 M, concentration(Protoporphyrin) 1e-06 M, Ki(Fe2+) 1.23e-07 M, Vmax 1.194e-09 mol s^-1 g^-1
  Zn2+ + Protoporphyrin => H+ + Zinc protoporphyrin-9; tissue liver; rate law Michaelis-Menten; pH 7.6, 37 °C; Vmax 1.194e-09 mol s^-1 g^-1, concentration(Protoporphyrin) 1e-06 M, concentration(Zn2+) 0 to 1e-06 M, Km(Zn2+) 8.2e-08 M
Saccharomyces cerevisiae: ferrochelatase (EC 4.99.1.1).
  Protoporphyrin + Zn2+ => Zinc protoporphyrin-9 + H+; rate law Michaelis-Menten; pH 7.6, 30 °C; concentration(unknown compound) 0.03 to 0.17 mg/ml, Vmax 1.944e-09 ± 2.778e-10 mol s^-1 g^-1, Km(Protoporphyrin) 4e-08 ± 1e-07 M
  Protoporphyrin + Zn2+ => H+ + Zinc protoporphyrin-9; rate law Michaelis-Menten; pH 7.6, 30 °C; concentration(unknown compound) 0.03 to 0.17 mg/ml, Vmax 1.944e-09 ± 2.778e-10 mol s^-1 g^-1, Km(Zn2+) 2e-07 ± 5e-08 M
Saccharomyces cerevisiae: ferrochelatase (EC 4.99.1.1), HEM15 (P16622). Source: Structure-function studies of yeast ferrochelatase. Identification and functional analysis of amino acid substitutions that increase Vmax and the KM for both substrates (PMID 8473299).
  Protoporphyrin + Zn2+ => H+ + Zinc protoporphyrin-9; pH 7.6, 30 °C; concentration(Protoporphyrin) 0 to 4e-06 M, Km(Protoporphyrin) 3e-08 M, Vmax 2.639e-09 mol s^-1 g^-1, concentration(unknown compound) 0.03 to 0.16 mg/ml
  Protoporphyrin + Zn2+ => H+ + Zinc protoporphyrin-9
  Protoporphyrin + Zn2+ => Zinc protoporphyrin-9 + H+
Saccharomyces cerevisiae: ferrochelatase (EC 4.99.1.1), HEM15 (P16622). Source: Probing the active-site residues in Saccharomyces cerevisae Ferrochelatase by directed mutagenesis (PMID 8662602).
  Zn2+ + Protoporphyrin => Zinc protoporphyrin-9 + H+; rate law Random Bi Bi; recombinant; pH 7.6; Vmax 3.194e-09 mol s^-1 g^-1, concentration(Zn2+) 2e-07 to 2.5e-05 M, concentration(Protoporphyrin) 3e-08 to 1.5e-05 M, Km(Protoporphyrin) 5e-08 M
  Zn2+ + Protoporphyrin => H+ + Zinc protoporphyrin-9
  Protoporphyrin + Zn2+ => Zinc protoporphyrin-9 + H+
  Zn2+ + Protoporphyrin => Zinc protoporphyrin-9 + H+
  Protoporphyrin + Zn2+ => H+ + Zinc protoporphyrin-9
  Zn2+ + Protoporphyrin => Zinc protoporphyrin-9 + H+; rate law Random Bi Bi; recombinant; pH 7.6; concentration(Zn2+) 2e-07 to 2.5e-05 M, Km(Protoporphyrin) 2e-07 M, Vmax 5e-07 mol s^-1 g^-1, concentration(Protoporphyrin) 3e-08 to 1.5e-05 M